A compound

Properties
Formula: C20H32
Exact mass: 272.2504
Mol weight: 272.47

Reactions
Geranylgeranyl diphosphate <=> this compound + Diphosphate (R06305, EC 4.2.3.17)
this compound + [Reduced NADPH---hemoprotein reductase] + Oxygen <=> Taxa-4(20),11(12)-dien-5alpha-ol + [Oxidized NADPH---hemoprotein reductase] + H2O (R06306, EC 1.14.14.176)

Pathways
Diterpenoid biosynthesis (map00904)
Biosynthesis of terpenoids and steroids (map01062)
Metabolic pathways (map01100)
Biosynthesis of secondary metabolites (map01110)

Classification
Lipids > PR  Prenol lipids > PR01 Isoprenoids > PR0104 C20 isoprenoids (diterpenes) > PR010439 Taxane and Abeotaxane diterpenoids
Phytochemical compounds > Terpenoids > Diterpenoids (C20) > Taxanes

Name of this compound: Taxa-4(5),11(12)-diene
KEGG compound C11894
Also called: Taxa-4,11-diene

Cross-references
CAS: 163594-75-0
PubChem: 14056
ChEBI: 30037
LIPIDMAPS: LMPR0104390002
KNApSAcK: C00000900
J-GLOBAL: J651.843E
